# Vilmaviridae nuclease
KEGG ortholog K27737

Functional classification
* KEGG Orthology (KO) > Not Included in Pathway or Brite > Unclassified: genetic information processing > Viral proteins
